Hormone biosynthetic pathway
Rooster feathering, androgenic alopecia, and hormone dependent tumor growth: What is in common?. Julie Ann Mayer, et al. Differentiation. ;72(0):474-488. PMC4380229, F2

Hormone biosynthetic pathway. Enzyme names are indicated in green. Products are indicated in black.

Text mining of the figure suggests these Homo sapiens genes: AR, CYP19A1
